Caption: The pathway for biosynthesis of ceramides is shown with individual ceramide classes indicated as a schematic within yellow rectangles along with their relative abundance in controls (blue circle) and the patient (red circle). The whiskers represent minimum and maximum values observed for controls. Left and right ends of the box indicate the first and third quartiles of the abundance in controls, respectively, while the vertical line inside the box represents the mean abundance. The enzyme galactosyl transferase catalyzes transfer of hexose (green squares) to produce trihexosylceramide from dihexosylceramide and N-acetylhexosaminyl transferase synthesizes N-acetylhexosaminyl-trihexosylceramide by transferring N-acetylhexosamine (orange square) to trihexosylceramide.
Paper: Expanding the Clinical and Metabolic Phenotype of DPM2 deficient Congenital Disorders of Glycosylation. Silvia Radenkovic, et al. Mol Genet Metab. ;132(1):27-37. PMC7855207, F8
Pathway figure: Lipid alterations in ceramide biosynthesis pathway
